Ozone (part 35 of 46)
Homo sapiens, Comparative Toxicogenomics Database, MeSH D010126

- [Volatile Organic Compounds co-treated with Ozone] results in decreased expression of SLC7A11 mRNA (PMID 32699268)
- [Acrolein co-treated with methacrylaldehyde co-treated with alpha-pinene co-treated with Ozone] results in decreased expression of and results in increased oxidation of SLC7A2 mRNA (PMID 32699268)
- [Air Pollutants results in increased abundance of [Acrolein co-treated with methacrylaldehyde co-treated with alpha-pinene co-treated with Ozone]] which results in decreased expression of and results in increased oxidation of SLC7A2 mRNA (PMID 32699268)
- [Volatile Organic Compounds co-treated with Ozone] results in decreased expression of and results in increased oxidation of SLC7A2 mRNA (PMID 32699268)
- [Air Pollutants results in increased abundance of Ozone] which affects the expression of SLC7A6OS mRNA (PMID 35430440)
- [Air Pollutants results in increased abundance of Ozone] which affects the expression of SLC8A1 mRNA (PMID 35430440)
- [Ozone results in increased abundance of Soot metabolite] which results in increased expression of SLC8A1 mRNA (PMID 28410501)
- [Air Pollutants results in increased abundance of Ozone] which affects the expression of SLC9A1 mRNA (PMID 35430440)
- [Acrolein co-treated with methacrylaldehyde co-treated with Ozone] results in increased oxidation of SLC9A3R1 mRNA (PMID 32845096)
- [Acrolein co-treated with methacrylaldehyde co-treated with alpha-pinene co-treated with Ozone] results in increased expression of SLC9A6 mRNA (PMID 32699268)
- [Acrolein co-treated with methacrylaldehyde co-treated with Ozone] results in increased expression of SLC9A6 mRNA (PMID 32845096)
- [Air Pollutants results in increased abundance of [Acrolein co-treated with methacrylaldehyde co-treated with alpha-pinene co-treated with Ozone]] which results in increased expression of SLC9A6 mRNA (PMID 32699268)
- [Volatile Organic Compounds co-treated with Ozone] results in increased expression of SLC9A6 mRNA (PMID 32699268)
- [Air Pollutants results in increased abundance of Ozone] which affects the expression of SLC9A8 mRNA (PMID 35430440)
- [Air Pollutants results in increased abundance of Ozone] which affects the expression of SLC9D1 mRNA (PMID 35430440)
- [Air Pollutants results in increased abundance of Ozone] which affects the expression of SLCO3A1 mRNA (PMID 35430440)
- [Air Pollutants results in increased abundance of Ozone] which affects the expression of SLF2 mRNA (PMID 35430440)
- [Air Pollutants results in increased abundance of Ozone] which affects the expression of SLIRP mRNA (PMID 35430440)
- epigallocatechin gallate inhibits the reaction [Ozone results in decreased secretion of SLPI protein] (PMID 22496898)
- [Acrolein co-treated with methacrylaldehyde co-treated with alpha-pinene co-treated with Ozone] results in increased oxidation of SLTM mRNA (PMID 32699268)
- [Acrolein co-treated with methacrylaldehyde co-treated with Ozone] results in decreased expression of SLTM mRNA (PMID 32845096)
- [Air Pollutants results in increased abundance of [Acrolein co-treated with methacrylaldehyde co-treated with alpha-pinene co-treated with Ozone]] which results in increased oxidation of SLTM mRNA (PMID 32699268)
- [Volatile Organic Compounds co-treated with Ozone] results in increased oxidation of SLTM mRNA (PMID 32699268)
- [Acrolein co-treated with methacrylaldehyde co-treated with alpha-pinene co-treated with Ozone] results in increased expression of SLX1A-SULT1A3 mRNA (PMID 32699268)
- [Air Pollutants results in increased abundance of [Acrolein co-treated with methacrylaldehyde co-treated with alpha-pinene co-treated with Ozone]] which results in increased expression of SLX1A-SULT1A3 mRNA (PMID 32699268)
- [Volatile Organic Compounds co-treated with Ozone] results in increased expression of SLX1A-SULT1A3 mRNA (PMID 32699268)
- [Air Pollutants results in increased abundance of Ozone] which affects the expression of SMAD2 mRNA (PMID 35430440)
- [Aripiprazole co-treated with Ozone] results in increased expression of SMAD3 mRNA (PMID 31476115)
- [[Ozone results in increased oxidation of dimethylselenide] which results in increased expression of SMAD5-AS1 mRNA] which results in increased expression of SMAD5 mRNA (PMID 33656867)
- [Ozone results in increased oxidation of dimethylselenide] which results in increased expression of SMAD5-AS1 mRNA (PMID 33656867)
- [Air Pollutants results in increased abundance of Ozone] which affects the expression of SMAP2 mRNA (PMID 35430440)
- [Acrolein co-treated with methacrylaldehyde co-treated with alpha-pinene co-treated with Ozone] results in increased expression of and results in increased oxidation of SMARCA2 mRNA (PMID 32699268)
- [Air Pollutants results in increased abundance of [Acrolein co-treated with methacrylaldehyde co-treated with alpha-pinene co-treated with Ozone]] which results in increased expression of and results in increased oxidation of SMARCA2 mRNA (PMID 32699268)
- [Volatile Organic Compounds co-treated with Ozone] results in increased expression of and results in increased oxidation of SMARCA2 mRNA (PMID 32699268)
- [Acrolein co-treated with methacrylaldehyde co-treated with alpha-pinene co-treated with Ozone] results in increased oxidation of SMARCA4 mRNA (PMID 32699268)
- [Air Pollutants results in increased abundance of [Acrolein co-treated with methacrylaldehyde co-treated with alpha-pinene co-treated with Ozone]] which results in increased oxidation of SMARCA4 mRNA (PMID 32699268)
- [Volatile Organic Compounds co-treated with Ozone] results in increased oxidation of SMARCA4 mRNA (PMID 32699268)
- [Acrolein co-treated with methacrylaldehyde co-treated with alpha-pinene co-treated with Ozone] results in increased oxidation of SMARCD3 mRNA (PMID 32699268)
- [Air Pollutants results in increased abundance of [Acrolein co-treated with methacrylaldehyde co-treated with alpha-pinene co-treated with Ozone]] which results in increased oxidation of SMARCD3 mRNA (PMID 32699268)
- [Volatile Organic Compounds co-treated with Ozone] results in increased oxidation of SMARCD3 mRNA (PMID 32699268)
- [Acrolein co-treated with methacrylaldehyde co-treated with alpha-pinene co-treated with Ozone] results in increased expression of SMARCE1 mRNA (PMID 32699268)
- [Air Pollutants results in increased abundance of [Acrolein co-treated with methacrylaldehyde co-treated with alpha-pinene co-treated with Ozone]] which results in increased expression of SMARCE1 mRNA (PMID 32699268)
- [Air Pollutants results in increased abundance of Ozone] which affects the expression of SMARCE1 mRNA (PMID 35430440)
- [Volatile Organic Compounds co-treated with Ozone] results in increased expression of SMARCE1 mRNA (PMID 32699268)
- [Acrolein co-treated with methacrylaldehyde co-treated with alpha-pinene co-treated with Ozone] results in increased oxidation of SMCHD1 mRNA (PMID 32699268)
- [Air Pollutants results in increased abundance of [Acrolein co-treated with methacrylaldehyde co-treated with alpha-pinene co-treated with Ozone]] which results in increased oxidation of SMCHD1 mRNA (PMID 32699268)
- [Volatile Organic Compounds co-treated with Ozone] results in increased oxidation of SMCHD1 mRNA (PMID 32699268)
- [Air Pollutants results in increased abundance of Ozone] which affects the expression of SMDT1 mRNA (PMID 35430440)
- [Acrolein co-treated with methacrylaldehyde co-treated with Ozone] results in increased expression of SMG1P3 mRNA (PMID 32845096)
- [Air Pollutants results in increased abundance of Ozone] which affects the expression of SMG8 mRNA (PMID 35430440)
- [Acrolein co-treated with methacrylaldehyde co-treated with alpha-pinene co-treated with Ozone] results in increased expression of and results in increased oxidation of SMIM7 mRNA (PMID 32699268)
- [Air Pollutants results in increased abundance of [Acrolein co-treated with methacrylaldehyde co-treated with alpha-pinene co-treated with Ozone]] which results in increased expression of and results in increased oxidation of SMIM7 mRNA (PMID 32699268)
- [Volatile Organic Compounds co-treated with Ozone] results in increased expression of and results in increased oxidation of SMIM7 mRNA (PMID 32699268)
- [Air Pollutants results in increased abundance of Ozone] which affects the expression of SMNDC1 mRNA (PMID 35430440)
- [Air Pollutants results in increased abundance of Ozone] which affects the expression of SMPD3 mRNA (PMID 35430440)
- [Acrolein co-treated with methacrylaldehyde co-treated with alpha-pinene co-treated with Ozone] results in increased oxidation of SMTN mRNA (PMID 32699268)
- [Air Pollutants results in increased abundance of [Acrolein co-treated with methacrylaldehyde co-treated with alpha-pinene co-treated with Ozone]] which results in increased oxidation of SMTN mRNA (PMID 32699268)
- [Volatile Organic Compounds co-treated with Ozone] results in increased oxidation of SMTN mRNA (PMID 32699268)
- [Acrolein co-treated with methacrylaldehyde co-treated with alpha-pinene co-treated with Ozone] results in increased oxidation of SMUG1 mRNA (PMID 32699268)
- [Air Pollutants results in increased abundance of [Acrolein co-treated with methacrylaldehyde co-treated with alpha-pinene co-treated with Ozone]] which results in increased oxidation of SMUG1 mRNA (PMID 32699268)
- [Volatile Organic Compounds co-treated with Ozone] results in increased oxidation of SMUG1 mRNA (PMID 32699268)
- [Acrolein co-treated with methacrylaldehyde co-treated with alpha-pinene co-treated with Ozone] results in increased expression of SMYD4 mRNA (PMID 32699268)
- [Acrolein co-treated with methacrylaldehyde co-treated with Ozone] results in increased expression of SMYD4 mRNA (PMID 32845096)
- [Air Pollutants results in increased abundance of [Acrolein co-treated with methacrylaldehyde co-treated with alpha-pinene co-treated with Ozone]] which results in increased expression of SMYD4 mRNA (PMID 32699268)
- [Air Pollutants results in increased abundance of Ozone] which affects the expression of SMYD4 mRNA (PMID 35430440)
- [Volatile Organic Compounds co-treated with Ozone] results in increased expression of SMYD4 mRNA (PMID 32699268)
- [Acrolein co-treated with methacrylaldehyde co-treated with alpha-pinene co-treated with Ozone] results in decreased expression of SNAI1 mRNA (PMID 32699268)
- [Air Pollutants results in increased abundance of [Acrolein co-treated with methacrylaldehyde co-treated with alpha-pinene co-treated with Ozone]] which results in decreased expression of SNAI1 mRNA (PMID 32699268)
- [Air Pollutants results in increased abundance of Ozone] which results in increased expression of SNAI1 mRNA (PMID 29791759)
- [Volatile Organic Compounds co-treated with Ozone] results in decreased expression of SNAI1 mRNA (PMID 32699268)
- [Acrolein co-treated with methacrylaldehyde co-treated with alpha-pinene co-treated with Ozone] affects the expression of SNAP47 mRNA (PMID 32699268)
- [Air Pollutants results in increased abundance of [Acrolein co-treated with methacrylaldehyde co-treated with alpha-pinene co-treated with Ozone]] which affects the expression of SNAP47 mRNA (PMID 32699268)
- [Volatile Organic Compounds co-treated with Ozone] affects the expression of SNAP47 mRNA (PMID 32699268)
- [Air Pollutants results in increased abundance of Ozone] which affects the expression of SNAPC5 mRNA (PMID 35430440)
- [Air Pollutants results in increased abundance of Ozone] which affects the expression of SNCA mRNA (PMID 35430440)
- [Acrolein co-treated with methacrylaldehyde co-treated with alpha-pinene co-treated with Ozone] results in increased expression of SNHG1 mRNA (PMID 32699268)
- [Air Pollutants results in increased abundance of [Acrolein co-treated with methacrylaldehyde co-treated with alpha-pinene co-treated with Ozone]] which results in increased expression of SNHG1 mRNA (PMID 32699268)
- [Volatile Organic Compounds co-treated with Ozone] results in increased expression of SNHG1 mRNA (PMID 32699268)
- [Acrolein co-treated with methacrylaldehyde co-treated with alpha-pinene co-treated with Ozone] results in increased expression of SNHG12 mRNA (PMID 32699268)
- [Air Pollutants results in increased abundance of [Acrolein co-treated with methacrylaldehyde co-treated with alpha-pinene co-treated with Ozone]] which results in increased expression of SNHG12 mRNA (PMID 32699268)
- [Volatile Organic Compounds co-treated with Ozone] results in increased expression of SNHG12 mRNA (PMID 32699268)
- [Acrolein co-treated with methacrylaldehyde co-treated with alpha-pinene co-treated with Ozone] results in decreased expression of SNHG16 mRNA (PMID 32699268)
- [Air Pollutants results in increased abundance of [Acrolein co-treated with methacrylaldehyde co-treated with alpha-pinene co-treated with Ozone]] which results in decreased expression of SNHG16 mRNA (PMID 32699268)
- [Volatile Organic Compounds co-treated with Ozone] results in decreased expression of SNHG16 mRNA (PMID 32699268)
- [Acrolein co-treated with methacrylaldehyde co-treated with alpha-pinene co-treated with Ozone] results in increased oxidation of SNHG29 mRNA (PMID 32699268)
- [Air Pollutants results in increased abundance of [Acrolein co-treated with methacrylaldehyde co-treated with alpha-pinene co-treated with Ozone]] which results in increased oxidation of SNHG29 mRNA (PMID 32699268)
- [Volatile Organic Compounds co-treated with Ozone] results in increased oxidation of SNHG29 mRNA (PMID 32699268)
- [Acrolein co-treated with methacrylaldehyde co-treated with alpha-pinene co-treated with Ozone] results in increased expression of SNHG3 mRNA (PMID 32699268)
- [Air Pollutants results in increased abundance of [Acrolein co-treated with methacrylaldehyde co-treated with alpha-pinene co-treated with Ozone]] which results in increased expression of SNHG3 mRNA (PMID 32699268)
- [Volatile Organic Compounds co-treated with Ozone] results in increased expression of SNHG3 mRNA (PMID 32699268)
- [Acrolein co-treated with methacrylaldehyde co-treated with alpha-pinene co-treated with Ozone] results in increased expression of SNHG8 mRNA (PMID 32699268)
- [Air Pollutants results in increased abundance of [Acrolein co-treated with methacrylaldehyde co-treated with alpha-pinene co-treated with Ozone]] which results in increased expression of SNHG8 mRNA (PMID 32699268)
- [Volatile Organic Compounds co-treated with Ozone] results in increased expression of SNHG8 mRNA (PMID 32699268)
- [Air Pollutants results in increased abundance of Ozone] which affects the expression of SNIP1 mRNA (PMID 35430440)
- [Acrolein co-treated with methacrylaldehyde co-treated with alpha-pinene co-treated with Ozone] results in increased expression of SNORA73A mRNA (PMID 32699268)
- [Air Pollutants results in increased abundance of [Acrolein co-treated with methacrylaldehyde co-treated with alpha-pinene co-treated with Ozone]] which results in increased expression of SNORA73A mRNA (PMID 32699268)
- [Volatile Organic Compounds co-treated with Ozone] results in increased expression of SNORA73A mRNA (PMID 32699268)
- [Acrolein co-treated with methacrylaldehyde co-treated with alpha-pinene co-treated with Ozone] results in increased expression of SNORA73B mRNA (PMID 32699268)
- [Air Pollutants results in increased abundance of [Acrolein co-treated with methacrylaldehyde co-treated with alpha-pinene co-treated with Ozone]] which results in increased expression of SNORA73B mRNA (PMID 32699268)
- [Volatile Organic Compounds co-treated with Ozone] results in increased expression of SNORA73B mRNA (PMID 32699268)
- [Air Pollutants results in increased abundance of Ozone] which affects the expression of SNRNP70 mRNA (PMID 35430440)
- [Acrolein co-treated with methacrylaldehyde co-treated with Ozone] results in increased oxidation of SNRPA mRNA (PMID 32845096)
- [Air Pollutants results in increased abundance of Ozone] which affects the expression of SNRPB2 mRNA (PMID 35430440)
- [Acrolein co-treated with methacrylaldehyde co-treated with alpha-pinene co-treated with Ozone] results in increased oxidation of SNRPC mRNA (PMID 32699268)
- [Air Pollutants results in increased abundance of [Acrolein co-treated with methacrylaldehyde co-treated with alpha-pinene co-treated with Ozone]] which results in increased oxidation of SNRPC mRNA (PMID 32699268)
- [Volatile Organic Compounds co-treated with Ozone] results in increased oxidation of SNRPC mRNA (PMID 32699268)
- [Acrolein co-treated with methacrylaldehyde co-treated with alpha-pinene co-treated with Ozone] results in increased expression of SNRPD2 mRNA (PMID 32699268)
- [Air Pollutants results in increased abundance of [Acrolein co-treated with methacrylaldehyde co-treated with alpha-pinene co-treated with Ozone]] which results in increased expression of SNRPD2 mRNA (PMID 32699268)
- [Volatile Organic Compounds co-treated with Ozone] results in increased expression of SNRPD2 mRNA (PMID 32699268)
- [Air Pollutants results in increased abundance of Ozone] which affects the expression of SNRPF mRNA (PMID 35430440)
- [Acrolein co-treated with methacrylaldehyde co-treated with alpha-pinene co-treated with Ozone] results in increased expression of SNU13 mRNA (PMID 32699268)
- [Air Pollutants results in increased abundance of [Acrolein co-treated with methacrylaldehyde co-treated with alpha-pinene co-treated with Ozone]] which results in increased expression of SNU13 mRNA (PMID 32699268)
- [Volatile Organic Compounds co-treated with Ozone] results in increased expression of SNU13 mRNA (PMID 32699268)
- [Air Pollutants results in increased abundance of Ozone] which affects the expression of SNW1 mRNA (PMID 35430440)
- [Acrolein co-treated with methacrylaldehyde co-treated with alpha-pinene co-treated with Ozone] results in increased expression of SNX18 mRNA (PMID 32699268)
- [Air Pollutants results in increased abundance of [Acrolein co-treated with methacrylaldehyde co-treated with alpha-pinene co-treated with Ozone]] which results in increased expression of SNX18 mRNA (PMID 32699268)
- [Volatile Organic Compounds co-treated with Ozone] results in increased expression of SNX18 mRNA (PMID 32699268)
- [Acrolein co-treated with methacrylaldehyde co-treated with alpha-pinene co-treated with Ozone] results in decreased expression of SNX3 mRNA (PMID 32699268)
- [Air Pollutants results in increased abundance of [Acrolein co-treated with methacrylaldehyde co-treated with alpha-pinene co-treated with Ozone]] which results in decreased expression of SNX3 mRNA (PMID 32699268)
- [Volatile Organic Compounds co-treated with Ozone] results in decreased expression of SNX3 mRNA (PMID 32699268)
- [Acrolein co-treated with methacrylaldehyde co-treated with alpha-pinene co-treated with Ozone] results in increased oxidation of SNX4 mRNA (PMID 32699268)
- [Air Pollutants results in increased abundance of [Acrolein co-treated with methacrylaldehyde co-treated with alpha-pinene co-treated with Ozone]] which results in increased oxidation of SNX4 mRNA (PMID 32699268)
- [Volatile Organic Compounds co-treated with Ozone] results in increased oxidation of SNX4 mRNA (PMID 32699268)
- [Acrolein co-treated with methacrylaldehyde co-treated with alpha-pinene co-treated with Ozone] results in increased expression of SNX5 mRNA (PMID 32699268)
- [Acrolein co-treated with methacrylaldehyde co-treated with Ozone] results in increased expression of SNX5 mRNA (PMID 32845096)
- [Air Pollutants results in increased abundance of [Acrolein co-treated with methacrylaldehyde co-treated with alpha-pinene co-treated with Ozone]] which results in increased expression of SNX5 mRNA (PMID 32699268)
- [Air Pollutants results in increased abundance of Ozone] which affects the expression of SNX5 mRNA (PMID 35430440)
- [Volatile Organic Compounds co-treated with Ozone] results in increased expression of SNX5 mRNA (PMID 32699268)
- [Air Pollutants results in increased abundance of Ozone] which affects the expression of SNX6 mRNA (PMID 35430440)
- [Acrolein co-treated with methacrylaldehyde co-treated with alpha-pinene co-treated with Ozone] results in increased expression of SNX8 mRNA (PMID 32699268)
- [Air Pollutants results in increased abundance of [Acrolein co-treated with methacrylaldehyde co-treated with alpha-pinene co-treated with Ozone]] which results in increased expression of SNX8 mRNA (PMID 32699268)
- [Volatile Organic Compounds co-treated with Ozone] results in increased expression of SNX8 mRNA (PMID 32699268)
- [Acrolein co-treated with methacrylaldehyde co-treated with alpha-pinene co-treated with Ozone] results in increased oxidation of SOAT1 mRNA (PMID 32699268)
- [Air Pollutants results in increased abundance of [Acrolein co-treated with methacrylaldehyde co-treated with alpha-pinene co-treated with Ozone]] which results in increased oxidation of SOAT1 mRNA (PMID 32699268)
- [Volatile Organic Compounds co-treated with Ozone] results in increased oxidation of SOAT1 mRNA (PMID 32699268)
- [Aripiprazole co-treated with Ozone] results in increased expression of SOCS1 mRNA (PMID 31476115)
- [Acrolein co-treated with methacrylaldehyde co-treated with alpha-pinene co-treated with Ozone] results in increased oxidation of SOCS4 mRNA (PMID 32699268)
- [Air Pollutants results in increased abundance of [Acrolein co-treated with methacrylaldehyde co-treated with alpha-pinene co-treated with Ozone]] which results in increased oxidation of SOCS4 mRNA (PMID 32699268)
- [Volatile Organic Compounds co-treated with Ozone] results in increased oxidation of SOCS4 mRNA (PMID 32699268)
- [Acrolein co-treated with methacrylaldehyde co-treated with alpha-pinene co-treated with Ozone] results in increased oxidation of SOCS6 mRNA (PMID 32699268)
- [Air Pollutants results in increased abundance of [Acrolein co-treated with methacrylaldehyde co-treated with alpha-pinene co-treated with Ozone]] which results in increased oxidation of SOCS6 mRNA (PMID 32699268)
- [Volatile Organic Compounds co-treated with Ozone] results in increased oxidation of SOCS6 mRNA (PMID 32699268)
- ferric ammonium citrate inhibits the reaction [Ozone results in increased expression of SOD1 mRNA] (PMID 24862973)
- [Acrolein co-treated with methacrylaldehyde co-treated with alpha-pinene co-treated with Ozone] results in decreased expression of SOD2 mRNA (PMID 32699268)
- [Acrolein co-treated with methacrylaldehyde co-treated with Ozone] results in decreased expression of SOD2 mRNA (PMID 32845096)
- [Air Pollutants results in increased abundance of [Acrolein co-treated with methacrylaldehyde co-treated with alpha-pinene co-treated with Ozone]] which results in decreased expression of SOD2 mRNA (PMID 32699268)
- [Volatile Organic Compounds co-treated with Ozone] results in decreased expression of SOD2 mRNA (PMID 32699268)
- [Acrolein co-treated with methacrylaldehyde co-treated with alpha-pinene co-treated with Ozone] results in increased expression of SORBS2 mRNA (PMID 32699268)
- [Air Pollutants results in increased abundance of [Acrolein co-treated with methacrylaldehyde co-treated with alpha-pinene co-treated with Ozone]] which results in increased expression of SORBS2 mRNA (PMID 32699268)
- [Volatile Organic Compounds co-treated with Ozone] results in increased expression of SORBS2 mRNA (PMID 32699268)
- [Air Pollutants results in increased abundance of Ozone] which affects the expression of SORD mRNA (PMID 35430440)
- [Air Pollutants results in increased abundance of Ozone] which affects the expression of SORL1 mRNA (PMID 35430440)
- [Oxygen co-treated with Ozone co-treated with Cannabidiol] results in decreased expression of SOS1 mRNA (PMID 32992648)
- [Oxygen co-treated with Ozone] results in decreased expression of SOS1 mRNA (PMID 32992648)
- [Acrolein co-treated with methacrylaldehyde co-treated with alpha-pinene co-treated with Ozone] results in decreased expression of SOWAHC mRNA (PMID 32699268)
- [Air Pollutants results in increased abundance of [Acrolein co-treated with methacrylaldehyde co-treated with alpha-pinene co-treated with Ozone]] which results in decreased expression of SOWAHC mRNA (PMID 32699268)
- [Volatile Organic Compounds co-treated with Ozone] results in decreased expression of SOWAHC mRNA (PMID 32699268)
- [Air Pollutants results in increased abundance of Ozone] which affects the expression of SP1 mRNA (PMID 35430440)
- [Acrolein co-treated with methacrylaldehyde co-treated with alpha-pinene co-treated with Ozone] results in increased oxidation of SPAG9 mRNA (PMID 32699268)
- [Acrolein co-treated with methacrylaldehyde co-treated with Ozone] results in increased oxidation of SPAG9 mRNA (PMID 32845096)
- [Air Pollutants results in increased abundance of [Acrolein co-treated with methacrylaldehyde co-treated with alpha-pinene co-treated with Ozone]] which results in increased oxidation of SPAG9 mRNA (PMID 32699268)
- [Air Pollutants results in increased abundance of Ozone] which affects the expression of SPAG9 mRNA (PMID 35430440)
- [Volatile Organic Compounds co-treated with Ozone] results in increased oxidation of SPAG9 mRNA (PMID 32699268)
- [Acrolein co-treated with methacrylaldehyde co-treated with alpha-pinene co-treated with Ozone] results in increased oxidation of SPATA20 mRNA (PMID 32699268)
- [Air Pollutants results in increased abundance of [Acrolein co-treated with methacrylaldehyde co-treated with alpha-pinene co-treated with Ozone]] which results in increased oxidation of SPATA20 mRNA (PMID 32699268)
- [Volatile Organic Compounds co-treated with Ozone] results in increased oxidation of SPATA20 mRNA (PMID 32699268)
- [Air Pollutants results in increased abundance of Ozone] which affects the expression of SPATA2L mRNA (PMID 35430440)
- [Acrolein co-treated with methacrylaldehyde co-treated with Ozone] results in increased oxidation of SPATA5L1 mRNA (PMID 32845096)
- [Air Pollutants results in increased abundance of Ozone] which affects the expression of SPATA5L1 mRNA (PMID 35430440)
- [Acrolein co-treated with methacrylaldehyde co-treated with alpha-pinene co-treated with Ozone] results in increased expression of SPDYE2 mRNA (PMID 32699268)
- [Air Pollutants results in increased abundance of [Acrolein co-treated with methacrylaldehyde co-treated with alpha-pinene co-treated with Ozone]] which results in increased expression of SPDYE2 mRNA (PMID 32699268)
- [Volatile Organic Compounds co-treated with Ozone] results in increased expression of SPDYE2 mRNA (PMID 32699268)
- [Acrolein co-treated with methacrylaldehyde co-treated with alpha-pinene co-treated with Ozone] results in decreased expression of SPG11 mRNA (PMID 32699268)
- [Air Pollutants results in increased abundance of [Acrolein co-treated with methacrylaldehyde co-treated with alpha-pinene co-treated with Ozone]] which results in decreased expression of SPG11 mRNA (PMID 32699268)
- [Volatile Organic Compounds co-treated with Ozone] results in decreased expression of SPG11 mRNA (PMID 32699268)
- [Air Pollutants results in increased abundance of Ozone] which affects the expression of SPG21 mRNA (PMID 35430440)
- [Acrolein co-treated with methacrylaldehyde co-treated with alpha-pinene co-treated with Ozone] affects the expression of and affects the oxidation of SPG7 mRNA (PMID 32699268)
- [Air Pollutants results in increased abundance of [Acrolein co-treated with methacrylaldehyde co-treated with alpha-pinene co-treated with Ozone]] which affects the expression of and affects the oxidation of SPG7 mRNA (PMID 32699268)
- [Volatile Organic Compounds co-treated with Ozone] affects the expression of and affects the oxidation of SPG7 mRNA (PMID 32699268)
- [Air Pollutants results in increased abundance of Ozone] which affects the expression of SPI1 mRNA (PMID 35430440)
- [Acrolein co-treated with methacrylaldehyde co-treated with alpha-pinene co-treated with Ozone] results in increased oxidation of SPIDR mRNA (PMID 32699268)
- [Air Pollutants results in increased abundance of [Acrolein co-treated with methacrylaldehyde co-treated with alpha-pinene co-treated with Ozone]] which results in increased oxidation of SPIDR mRNA (PMID 32699268)
- [Volatile Organic Compounds co-treated with Ozone] results in increased oxidation of SPIDR mRNA (PMID 32699268)
- [Acrolein co-treated with methacrylaldehyde co-treated with alpha-pinene co-treated with Ozone] results in increased oxidation of SPIN1 mRNA (PMID 32699268)
- [Air Pollutants results in increased abundance of [Acrolein co-treated with methacrylaldehyde co-treated with alpha-pinene co-treated with Ozone]] which results in increased oxidation of SPIN1 mRNA (PMID 32699268)
- [Volatile Organic Compounds co-treated with Ozone] results in increased oxidation of SPIN1 mRNA (PMID 32699268)
- [Acrolein co-treated with methacrylaldehyde co-treated with alpha-pinene co-treated with Ozone] results in increased oxidation of SPOP mRNA (PMID 32699268)
- [Air Pollutants results in increased abundance of [Acrolein co-treated with methacrylaldehyde co-treated with alpha-pinene co-treated with Ozone]] which results in increased oxidation of SPOP mRNA (PMID 32699268)
- [Volatile Organic Compounds co-treated with Ozone] results in increased oxidation of SPOP mRNA (PMID 32699268)
- [Air Pollutants results in increased abundance of Ozone] which results in increased expression of SPP1 mRNA (PMID 26035830)
- [Acrolein co-treated with methacrylaldehyde co-treated with alpha-pinene co-treated with Ozone] results in decreased expression of SPRY4 mRNA (PMID 32699268)
- [Air Pollutants results in increased abundance of [Acrolein co-treated with methacrylaldehyde co-treated with alpha-pinene co-treated with Ozone]] which results in decreased expression of SPRY4 mRNA (PMID 32699268)
- [Volatile Organic Compounds co-treated with Ozone] results in decreased expression of SPRY4 mRNA (PMID 32699268)
- [Acrolein co-treated with methacrylaldehyde co-treated with alpha-pinene co-treated with Ozone] results in increased oxidation of SPRYD3 mRNA (PMID 32699268)
